EC 2.7.8, Transferases for other substituted phosphate groups (SABIO-RK enzyme)
Class: Transferases > Transferring phosphorous-containing groups > Transferases for other substituted phosphate groups

Reactions measured:
- CDP-1,2-diacylglycerol + Phosphatidylglycerol <-> CMP + Cardiolipin
- N-Acylsphingosine + CMP-2-aminoethylphosphonate <-> CMP + Ceramide 2-aminoethylphosphonate
- 1,2-Diacyl-sn-glycerol + CDP-dimethylethanolamine <-> CMP + Phosphatidyl-N-dimethylethanolamine
- 1,2-Diacyl-sn-glycerol + CDP-N-methylethanolamine <-> CMP + Phosphatidyl-N-methylethanolamine